(Gal)3 (GlcNAc)5 (LFuc)1 (Man)3 (Neu5Ac)3
KEGG glycan G04432

Properties
  Mass: 3026.8
  Composition: (Gal)3 (GlcNAc)5 (LFuc)1 (Man)3 (Neu5Ac)3

Cross-references
  CCSD
  GlyTouCan: G04423CA
  JCGGDB: JCGG-STR010945
